Organism: Bacillus anthracis (strain CDC 684 / NRRL 3495)

Member: tRNA (guanine-N(7)-)-methyltransferase, gene trmB (BAMEG_4980), UniProt C3LA04, EC 2.1.1.33
  guanosine(46) in tRNA + S-adenosyl-L-methionine = N(7)-methylguanosine(46) in tRNA + S-adenosyl-L-homocysteine [RHEA:42708]
  Function: Catalyzes the formation of N(7)-methylguanine at position 46 (m7G46) in tRNA.
  Evidence for the pathway: by sequence model

Pathway: N(7)-methylguanine-tRNA biosynthesis (trna modification) in Bacillus anthracis (strain CDC 684 / NRRL 3495).
